K-opioid receptor-induced autophagy is implicated in stress-driven synaptic alterations
The κ-opioid receptor-induced autophagy is implicated in stress-driven synaptic alterations. Christos Karoussiotis, et al. Front Mol Neurosci. 2022;15:1039135. PMC9709411, F8

Schematic representation of a putative signaling pathway via which κ-OR activation triggers autophagy resulting in synaptic alterations. Activation of κ-ΟR in neuronal cells leads to ERK1,2 phosphorylation mediated by Gi/ο proteins. Αctivated ERK1,2 subsequently phosphorylates CREB which in turn translocates to the nucleus to activate Becn1 gene expression. Upregulation of Beclin1 and Atg5 promotes the initiation of autophagy resulting in alterations of hippocampal synaptic proteins enriched in dendritic spines.

Candidate Homo sapiens genes, from OCR of the figure and alias matching: OPRK1, DYNLL1, MAP1LC3A, BECN1, ATG5, GNAO1, MAPK3, MAPK1, CREB1, CREB3, CREB5, CREB3L1, CREB3L2, CREB3L3, CREB3L4, CREM, ATF1, ATF2
